Caption: The synthetic pathway for the preparation of compounds 2–5.
Paper: Synthesis and Spectroscopic Analysis of Novel 1H-Benzo[d]imidazoles Phenyl Sulfonylpiperazines . Amjad M. Qandil. Pharmaceuticals (Basel). 2012 May;5(5):460-468. PMC3763652, S1
Pathway figure: The synthetic pathway for the preparation of compounds 2–5
